Organism: Homo sapiens
Source: TCDB, family

Members (3):
- PEX16, PEX19, PEX3

Category: Integral Membrane Peroxisomal Protein Importer-2 (PPI2)